 (BioModels MODEL2408040001): Cysteine Metabolism
Organism: an unnamed organism
11 reactions and 19 genes.

reaction | equation | compartment | EC | gene rule | PMID
AMPTASECG: alanyl aminopeptidase (cys-gly) | H2O + Cys-Gly => Glycine + L-Cysteine | cytoplasm | 3.4.11.2 | SCO2018 or SCO2635 or SCO2643 | -
CYSDS: Cysteine Desulfhydrase | H2O + L-Cysteine => Ammonium + Pyruvate + Hydrogen sulfide | cytoplasm | 4.1.99.1 | SCO0435 or SCO0731 or SCO3920 | -
CYSS: cysteine synthase | Hydrogen sulfide + O-Acetyl-L-serine => H+ + Acetate + L-Cysteine | cytoplasm | 2.5.1.47 | SCO0992 or SCO1028 or SCO2910 | -
CYSTS: cystathionine beta-synthase | L-Serine + L-Homocysteine => H2O + L-Cystathionine | cytoplasm | 4.2.1.22 | SCO3077 | -
CYSTGL: cystathionine g-lyase | H2O + L-Cystathionine => Ammonium + L-Cysteine + 2-Oxobutanoate | cytoplasm | 4.4.1.1 | SCO3920 | -
SADT2: Sulfate adenyltransferase | H2O + ATP + GTP + Sulfate => Diphosphate + Phosphate + GDP + Adenosine 5'-phosphosulfate | cytoplasm | 2.7.7.4 | SCO6097 and SCO6098 | -
ADSK: adenylyl-sulfate kinase | ATP + Adenosine 5'-phosphosulfate => H+ + ADP + 3'-Phosphoadenylyl sulfate | cytoplasm | 2.7.1.25 | SCO6099 | -
PAPSR: phosphoadenylyl-sulfate reductase (thioredoxin) | 3'-Phosphoadenylyl sulfate + Reduced thioredoxin => 2 H+ + Sulfite + Adenosine 3',5'-bisphosphate + Oxidized thioredoxin | cytoplasm | 1.8.4.8 | SCO6100 and (SCO0885 or SCO3889 or SCO5419 or SCO5438) | -
BPNT: 3',5'-bisphosphate nucleotidase | H2O + Adenosine 3',5'-bisphosphate => AMP + Phosphate | cytoplasm | 3.1.3.7 | - | -
SULRi: sulfite reductase (NADPH2) | 3 NADPH + 5 H+ + Sulfite => 3 NADP+ + 3 H2O + Hydrogen sulfide | cytoplasm | 1.8.2.2 | SCO6102 | -
PAPSR3: phosphoadenylyl-sulfate reductase (mycothiol) | 2 mycothiol (reduced) + 3'-Phosphoadenylyl sulfate => 2 H+ + Sulfite + Adenosine 3',5'-bisphosphate + mycothiol (oxidized - dimer) | cytoplasm | 1.8.4.8 | SCO6100 | -

Genes: SCO6099, SCO2018, SCO2635, SCO2643, SCO0435, SCO0731, SCO3920, SCO0992, SCO1028, SCO2910, SCO3077, SCO6100, SCO0885, SCO3889, SCO5419, SCO5438, SCO6097, SCO6098, SCO6102